# D-Glutamine <=> D-Glutamyl-peptide
KEGG reaction R02959

## Equation
D-Glutamine <=> D-Glutamyl-peptide

## Compounds
D-Glutamine (C00819, C5H10N2O3)
D-Glutamyl-peptide (C02671, C5H9N2O3R)

## Comment
incomplete reaction
